Class II MHC:Antigen
Type: complex
Organism: Homo sapiens
Identifier: SIGNOR-C429
Members: peptide antigen, epitope, Class II MHC

Targets:
- Class II MHC:Antigen (complex) up-regulates Helper_T-lymphocyte_activation (phenotype) (indirect). PMID 31810556
- Class II MHC:Antigen (complex) up-regulates T_cell_activation (phenotype) (indirect). PMID 31810556
- Class II MHC:Antigen (complex) up-regulates the activity of CD4 by binding. PMID 31001252
- Class II MHC:Antigen (complex) up-regulates the activity of TCR (complex) by binding. PMID 31001252